Relations of Homo sapiens ESYT2 in Comparative Toxicogenomics Database, through Pathway Commons
Gene-to-gene relations here were derived automatically, often by joining two papers through a shared chemical. They need not mean that one gene acts on the other.

ESYT2 has its expression controlled by NOG [PMID 27188386].
ESYT2 is affected by (-)-demecolcine [PMID 23649840]; 1-chloro-2,4-dinitrobenzene; 2,2',4,4'-Tetrabromodiphenyl ether [PMID 31675489]; 2,4,6-tribromophenol [PMID 31675489]; 3,3',5,5'-tetrabromobisphenol A [PMID 31675489]; 4,4'-sulfonyldiphenol [PMID 31601247, 34186270]; Arsenic [PMID 25304211]; Bisphenol B [PMID 34186270]; CGP 52608 [PMID 28238834]; FR900359 [PMID 37730182]; N(alpha)-methyl-L-tryptophan [PMID 31054353]; Zinc deficiency [PMID 18593933]; acrolein [PMID 32699268]; aflatoxin B1 [PMID 21641981]; alpha-pinene [PMID 32699268]; benzo[a]pyrene diol epoxide I [PMID 20018196]; bisphenol A [PMID 31675489, 34186270]; bortezomib [PMID 20977926]; caffeine [PMID 35688186]; cisplatin [PMID 27392435]; copper(II) sulfate [PMID 19549813]; coumarin [PMID 35688186]; coumestrol [PMID 19167446]; decabromodiphenyl ether [PMID 31675489]; disodium selenite [PMID 18175754].
ESYT2 is affected by dorsomorphin [PMID 27188386]; doxorubicin [PMID 29803840]; ethyl methanesulfonate [PMID 23649840]; fulvestrant [PMID 31601247]; ivermectin [PMID 32959892]; menadione [PMID 20044591]; methyl methanesulfonate [PMID 23649840]; methylmercury chloride [PMID 23103053, 28001369]; ozone [PMID 32699268]; phenylmercury acetate [PMID 26272509, 27188386]; ribonucleotide; sunitinib [PMID 31533062]; temozolomide [PMID 31758290]; trichostatin A [PMID 24935251, 26272509, 27188386]; valproic acid [PMID 23179753, 24383497, 24935251, 26272509, 27188386]; volatile organic compound [PMID 32699268].
ESYT2 is in a complex with RORA.